# sphingosine
Type: metabolite

Targets:
1. TRPM3 [TRPM3] (activator, agonist; pEC50 4.9; human; PMID 15550678)
2. TRPM7 [Trpm7] (channel blocker, inhibition; pIC50 6.2; mouse; PMID 23145923)